Oxyntomodulin
KEGG compound C18197

Properties
Sequence: His Ser Gln Gly Thr Phe Thr Ser Asp Tyr Ser Lys Tyr Leu Asp Ser Arg Arg Ala Gln Asp Phe Val Gln Trp Leu Met Asn Thr Lys Arg Asn Arg Asn Asn Ile Ala
Type: Peptide
Organism: Homo sapiens

Classification
Bioactive peptides > Pancreatic peptides > Glucagon

Comment
A 37-amino acid peptide derived from the C-terminal of Glicentin.

Cross-references
CAS: 62340-29-8
PubChem: 96024412
ChEBI: 81576
